Samd4b (MGI:MGI:2448542)
GO-CAM causal activity model. Organism: Mus musculus.

Annotated activities:
- Samd4b has mRNA binding; input Nanos1 [PMID 26609159]
- Samd4b acts causally upstream of or within cerebellar neuron development [PMID 26609159]
- Samd4b has protein binding; input Eif4enif1 [PMID 26609159]